Ccr3: innate immunity interactions
Curated in InnateDB. Organism: Mus musculus.

Ccbp2 interacts with Ccr3 (physical association). competition binding, ovary cell line, PMID 9139699
Ccl3 interacts with Ccr3 (physical association). competition binding, ovary cell line, PMID 9139699
Ccl4 interacts with Ccr3 (physical association). competition binding, ovary cell line, PMID 9139699
Ccr3 interacts with CCL3 (physical association). competition binding, ovary cell line, PMID 9139699
Ccr3 interacts with CCL4 (physical association). competition binding, ovary cell line, PMID 9139699
Ccr3 interacts with Ccr5 (physical association). competition binding, ovary cell line, PMID 9139699